Pathway figure: Interaction between dietary fatty acids and genotype on immune response in Atlantic salmon (Salmo salar) after vaccination: A transcriptome study
Paper: Interaction between dietary fatty acids and genotype on immune response in Atlantic salmon (Salmo salar) after vaccination: A transcriptome study. Adriana Magalhães Santos Andresen, et al. PLoS One. 2019;14(7):e0219625. PMC6668776, Fig 5

Caption: Cytokine-cytokine receptor interaction network map for DEGs of vaccinated fish. Red squares represent upregulated genes, while yellow shows downregulated genes. Grey are genes with lower expression levels. Fold change values are represented in log2 scale.
